Organisms with evidence: Populus trichocarpa, Arabidopsis thaliana, Spinacia oleracea
Source: PlantCyc 17.0

Steps:
1. 3-(4-hydroxyphenyl)pyruvate + dioxygen => CO2 + homogentisate (EC 1.13.11.27)
   enzyme: 4-hydroxyphenylpyruvate dioxygenase [Arabidopsis thaliana], gene not recorded; located in cytosol; evidence: PMID 10198110, 9701587. Note: Plant 4- hydroxyphenylpyruvate dioxygenase (HPPD) has been genetically and biochemically demonstrated involved in tocopherol and plastoquinone biosynthesis. In mammals and non-photosynthetic bacteria, however, HPPD is involved in tyrosine degradation. Plant HPPD may also be involved in tyrosine degradation. HPPD has been purified from Arabidopsis and carrot, and it appears as a homodimer in both species. However, maize HPPD was reported a monomer. Unlike all other enzymes of the tocopherol biosynthesis pathway, which are localized in the chloroplast, the Arabidopsis and carrot HPPDs are both shown localized in the cytosol. HPPD is encoded by a single copy gene in Arabidopsis.
2. all-trans-nonaprenyl pyrophosphate + homogentisate + H+ => 2-methyl-6-all-trans-nonaprenyl-1,4-benzoquinol + CO2 + pyrophosphate (EC 2.5.1.117)
   enzyme: homogentisate solanesyltransferase [Arabidopsis thaliana], encoded by PDS2 (AT3G11945); located in chloroplast envelope; evidence: PMID 16989822, 20400515. Note: This enzyme functions as a homogentisate prenyltransferase when expressed heterologously in membrane fractions of E.coli with an enzymatic activity of 5 pmol min^-1 mg^-1 protein. This enzyme works best with homogentisate as a prenyl acceptor. Under initial experimental conditions, the protein seemed to have the highest activity with farnesyl diphosphate and geranylgeranyl diphosphate. However, the addition of of 0.12 mM n-dodecyl b-D-maltoside significantly increased the activity of the enzyme toward solanesyl diphosphate (SDP), most likely because this detergent solubilized the long chain SDP compound. Based on studies of HST from Chlamydomonas reinhardtii, spinach, and Arabidopsis, a model for the mechanism of this enzyme has been proposed. It is hypothesized the HST binds to prenyl diphosphate in distinct manners to form at least two alternative complexes that go on to react differently with homogentisate and prenylate it prior to or after it becomes decarboxylated. It is also supposed that the larger SDPsubstrate binds tightly and preferentially in the mode that favors prenylation with decarboxylation.. Overexpression of this HST enzyme in Arabidopsis plants causes increased accumuation of plastoquinone-9 and, surprisingly, tocochromanols (primarily α-tocopherol). While the former is likely due to the activity of HST with SDP, directly upstream of plastoquinone-9 biosynthesis, the effect of HST on tocopherol accumulation is hypothesized to be indirect.
   enzyme: homogentisate solanyltransferase [Spinacia oleracea], gene not recorded
3. S-adenosyl-L-methionine + 2-methyl-6-all-trans-nonaprenyl-1,4-benzoquinol => plastoquinol-9 + S-adenosyl-L-homocysteine + H+ (EC 2.1.1.295)
   enzyme: 2-methyl-6-solanyl-1,4-benzoquinone methyltransferase [Arabidopsis thaliana], encoded by VTE3 (AT3G63410); located in chloroplast; evidence: PMID 14508009. Note: The vte3 mutant plants have a significant decrease in alpha and gamma-tocopherol content, and an increase of beta and delta-tocopherol content. It provided genetic evidence that the vte3 locus is responsible for the MPBQ methyltransferase activity and is involved in tocopherol biosynthesis. In addition, plastoquinone level is also significantly decreased in the vte3 mutants which indicates that vte3 is also involved in plastoquinone biosynthesis. Vte3 was expressed in E.coli and in-vitro assay demonstrated that it encodes the MPBQ/MSBQ methyltransferase and the enzyme uses both MPBQ and MSBQ as substrates.

Genes (2): PDS2, VTE3

This is the pathway plastoquinol-9 biosynthesis I

Identifier: PWY-1581
Pathway class: Plastoquinol Biosynthesis
Part of: superpathway of plastoquinol biosynthesis
Expected taxonomic range: Viridiplantae; Rhodophyta; Phaeophyceae; Cyanobacteriota
References: PMID 20400515, 11959123, 14508009, 3985624, 7022156, 12123828

Summary:
Plastoquinone, like ubiquinone, is a benzoquinone electron carrier. Plastoquinone is a member of the photosynthetic electron transport chain and is also a cofactor involved in the desaturation of phytoene in the synthesis of carotenoid, a photosynthetic pigment. It is found in higher plants, cyanobacteria and red, brown and green algae. Plastoquinone was isolated originally in in 1946 from alfalfa, but was not identified at the time. It was rediscovered in 1959 and its structure described in the same year (see [PMID 7022156]). The pathway for the biosynthesis of plastoquinone in plants starts with 3-(4-hydroxyphenyl)pyruvate, which is converted to homogentisate. homogentisate is a branching point in the formation of plastoquinones and tocopherols. The committed step in plastoquinone biosynthesis is condensation of homogentisate and all-trans-nonaprenyl diphosphate, which is catalyzed by homogentisate solanyltransferase. A different enzyme (homogentisate phytyltransferase) catalyzes the condensation of homogentisate with phytyl pyrophosphate, the committed step for biosynthesis of tocopherols (see vitamin E biosynthesis (tocopherols)). There is some indication that the pathway for plastoquinone biosynthesis in cyanobacteria may be different than that of plants. Inactivation of the cyanobacterial MONOMER-13901, which catalyzes the conversion of 3-(4-hydroxyphenyl)pyruvate to homogentisate, while abolishing tocopherol biosynthesis, had no effect on the synthesis of plastoquinone [PMID 12123828]. This finding suggests that plastoquinone may be synthesized in cyanobacteria by a different pathway. However, such an alternative pathway has not been described.
